Organism: Homo sapiens
Type: enzyme
EC: 3.4.17.3
Location: Cytoplasmic
General function: Involved in carboxypeptidase activity
Domains: Peptidase_M14 (PF00246)

Associated metabolites
Zinc

Gene Ontology
Function: carboxypeptidase activity; metallocarboxypeptidase activity; exopeptidase activity; peptidase activity, acting on l-amino acid peptides; peptidase activity; ion binding; transition metal ion binding; cation binding; metal ion binding; binding; catalytic activity; hydrolase activity; zinc ion binding
Process: macromolecule metabolic process; metabolic process; protein metabolic process; proteolysis

References
PMID 11181995

Protein: Carboxypeptidase N, polypeptide 1 (gene CPN1, UniProt B1AP59, HMDBP10547, locus 10q24.2); also called SubName: Carboxypeptidase N, polypeptide 1, 50kD, SubName: cDNA, FLJ94620, Homo sapiens carboxypeptidase N, polypeptide 1, 50kD (CPN1), mRNA